Class: enzyme

Ligands:
1. Approved drug: bortezomib (inhibitor, inhibition; pIC50 7.7; human; PMID 19428245)
2. Approved drug: carfilzomib (inhibitor, inhibition; pIC50 8.2; human; PMID 19348473)
3. Approved drug: ixazomib (inhibitor, inhibition, selective; pKi 9.0; human; PMID 20160034)
4. MG-132 (inhibitor, inhibition; pKi 8.4; human; PMID 16686537)
5. NIC-0102 (inhibitor, inhibition; pIC50 8.4; human; PMID 36063115)
6. WLL-vs (inhibitor, inhibition; pIC50 6.0; human; PMID 26863983)
7. compound 3b [PMID: 24946214] (inhibitor, inhibition; pKi 8.3; bovine; PMID 24946214)
8. oprozomib (inhibitor, inhibition, selective; pIC50 7.5-8.0; human; PMID 22978849, 19348473)
9. zetomipzomib (inhibitor, inhibition; pIC50 6.2; human; PMID 30380863)

Target: proteasome 20S subunit beta 5
Family: T1: Proteasome
Genes: human PSMB5; mouse Psmb5; rat Psmb5